Biosynthesis and regulation of mulberry anthocyanins
Environmental control of anthocyanin biosynthesis in mulberry: unraveling gene networks for food applications. Xuefei Chen, et al. Food Chem (Oxf). 2026 Jun;12(NA). PMC12906122, F1

Biosynthesis and regulation of mulberry anthocyanins. (A) Biosynthetic Pathway of Anthocyanins in Mulberry. PAL: Phenylalanine ammonia-lyase; C4H: Cinnamate 4-hydroxylase; 4CL: 4-coumarate-CoA ligase; CHS: Chalcone synthase; CHI: Chalcone isomerase; F3H: Flavanone 3-hydroxylase; F3′H: Flavanone 3′-hydroxylase; F3′5′H: Flavanone 3′,5′-hydroxylase; DFR: Dihydroflavonol 4-reductase; LDOX/ANS: Leucoanthocyanidin dioxygenase/Anthocyanidin synthase; UFGT: UDP-glucose flavonoid 3-O-glycosyltransferase. (B) Regulatory Mechanisms of Anthocyanin Biosynthesis in Plants. Purple dots represent anthocyanins; the same applies below. (C) Three Major Factors Influencing the Stability of Mulberry Anthocyanins. (For interpretation of the references to color in this figure legend, the reader is referred to the web version of this article.)
